Ganglioside Fuc-GM1(d18:0)
==========================

SwissLipids class SLM:000758477.
Synonyms: alpha-L-fucosyl-(1->2)-beta-D-galactosyl-(1->3)-N-acetyl-beta-D-galactosaminyl-(1->4)-[N-acetyl-alpha-neuraminosyl-(2->3)]-beta-D-galactosyl-(1->4)-beta-D-glucosyl-(1<->1')-ceramide(d18:0)(1-)
Parent class: alpha-L-fucosyl-(1->2)-beta-D-galactosyl-(1->3)-beta-D-N-acetylgalactosaminyl-(1->4)-[alpha-N-acetylneuraminosyl-(2->3)]-beta-D-galactosyl-(1->4)-beta-D-glucosyl-(11')-ceramide
Formula: C62H107N3O35R
SMILES: O([C@@H]1[C@H](O[C@@H](OC[C@@H]([C@@H](CCCCCCCCCCCCCCC)O)NC(*)=O)[C@@H]([C@H]1O)O)CO)[C@H]2[C@@H]([C@H]([C@H]([C@H](O2)CO)O[C@H]3[C@@H]([C@H]([C@H]([C@H](O3)CO)O)O[C@H]4[C@@H]([C@H]([C@H]([C@H](O4)CO)O)O)O[C@@H]5O[C@H]([C@H]([C@H]([C@@H]5O)O)O)C)NC(C)=O)O[C@@]6(C[C@@H]([C@H]([C@@](O6)([C@@H]([C@@H](CO)O)O)[H])NC(C)=O)O)C(=O)[O-])O
ChEBI: CHEBI:141674
Lipid structures in the class: 85